NT5DC2 (5-nucleotidase domain containing 2)
Signalling relations curated in SPIKE. Organism: Homo sapiens.

- Interacts with: TRAF1 (IP) [PMID 14743216]; TRAF2 (IP) [PMID 14743216]